Reaction: 17beta-hydroxyandrost-4-ene-3,11-dione (MNXM13970) + H(+) (MNXM1) + NADPH (MNXM738702) = NADP(+) (MNXM5) + 11beta,17beta-dihydroxyandrost-4-ene-3-one (MNXM738759)
Mass and charge balanced.
Compounds:
- 17beta-hydroxyandrost-4-ene-3,11-dione (MNXM13970; chebi:34133), C19H26O3, charge 0, SMILES C[C@]12CC(=O)[C@H]3[C@@H](CCC4=CC(=O)CC[C@@]43C)[C@@H]1CC[C@@H]2O
- H(+) (MNXM1; mnx:PROTON), H, charge 1, SMILES [H+]
- NADPH (MNXM738702; chebi:57783), C21H26N7O17P3, charge -4, SMILES NC(=O)C1=CN([C@@H]2O[C@H](COP(=O)([O-])OP(=O)([O-])OC[C@H]3O[C@@H](N4C=NC5=C4N=CN=C5N)[C@H](OP(=O)([O-])[O-])[C@@H]3O)[C@@H](O)[C@H]2O)C=CC1
- NADP(+) (MNXM5; chebi:58349), C21H25N7O17P3, charge -3, SMILES NC(=O)C1=CC=C[N+]([C@@H]2O[C@H](COP(=O)([O-])OP(=O)([O-])OC[C@H]3O[C@@H](N4C=NC5=C4N=CN=C5N)[C@H](OP(=O)([O-])[O-])[C@@H]3O)[C@@H](O)[C@H]2O)=C1
- 11beta,17beta-dihydroxyandrost-4-ene-3-one (MNXM738759; chebi:81481), C19H28O3, charge 0, SMILES C[C@]12C[C@H](O)[C@H]3[C@@H](CCC4=CC(=O)CC[C@@]43C)[C@@H]1CC[C@@H]2O

The same reaction in each source database:
- MetaCyc: 11beta-hydroxytestosterone + NADP+ <=> 11-oxotestosterone + NADPH + H+

Names: 11beta-hydroxysteroid dehydrogenase
EC numbers: 1.1.1.146 (11beta-hydroxysteroid dehydrogenase)
Source identifiers: MetaCyc RXN-21982
MetaNetX MNXR193585
